A human gene variant entry

[Variations]
F508 deletion; ClinVar: 7105

[Drugs that target it]
Deutivacaftor, tezacaftor and vanzacaftor: D13024<US>
Ivacaftor and lumacaftor: D10685<US>
Ivacaftor and tezacaftor: D11042<US>
Ivacaftor, tezacaftor and elexacaftor: D11700<US>

The variant described above: CFTR mutation
KEGG variant 1080v1, Homo sapiens
Type: 
Gene: CFTR  CF transmembrane conductance regulator
